GSK690693
Mus musculus, Comparative Toxicogenomics Database, MeSH C528328

GSK690693 results in decreased phosphorylation of protein:
- Ctnnb1 (PMID 35639300)

GSK690693 results in increased expression of protein:
- Gsk3b (PMID 35639300)
